USP46: innate immunity interactions
Curated in InnateDB. Organism: Homo sapiens.

PHLPP1 interacts with USP46 (physical association). anti tag coimmunoprecipitation, epithelial cell, embryonic kidney cell line, PMID 19615732; affinity chromatography technology, PMID 19615732; affinity chromatography technology, PMID 22391563